LRRC31 (Homo sapiens): relations recorded in Comparative Toxicogenomics Database
Pathway Commons computed the links between genes from records about chemicals. Many just mean that two genes share a chemical or a treatment in the cited papers.

LRRC31 is affected by 17beta-estradiol [PMID 20106945]; 2,3,7,8-tetrachlorodibenzodioxine [PMID 21296121, 26159488]; CGP 52608 [PMID 28238834]; aflatoxin B1 [PMID 20106945, 22100608, 27153756]; all-trans-retinoic acid [PMID 33167477]; benzo[a]pyrene [PMID 20106945, 27901495, 32234424]; bisphenol A [PMID 31601247]; cyclosporin A [PMID 20106945, 27989131]; endosulfan [PMID 26159488]; fenofibrate [PMID 25572481]; fulvestrant [PMID 31601247]; methyl methanesulfonate [PMID 23649840]; paracetamol [PMID 29067470]; perfluorononanoic acid [PMID 32588087]; perfluorooctane-1-sulfonic acid [PMID 36864359]; perfluorooctanoic acid [PMID 32588087]; sodium arsenite [PMID 29301061]; tebuconazole [PMID 30458266].
LRRC31 is in a complex with RORA.